Dock9 (MGI:MGI:106321)
Organism: Mus musculus
Type: Gene Ontology causal activity model

Annotated activities:
- Dock9 has guanyl-nucleotide exchange factor activity [direct assay: PMID 15710388]
- Dock9 has small GTPase binding; input Cdc42 [physical interaction: PMID 15710388]